# Malonyl-CoA + 6 Methylmalonyl-CoA + 6 NADPH + 6 H+ <=> 8,8a-Deoxyoleandolide + 7 CoA + 7 CO2 + H2O + 6 NADP+
KEGG reaction R06453

[Equation]
Malonyl-CoA + 6 Methylmalonyl-CoA + 6 NADPH + 6 H+ <=> 8,8a-Deoxyoleandolide + 7 CoA + 7 CO2 + H2O + 6 NADP+

[Compounds]
H2O (C00001, H2O)
NADPH (C00005, C21H30N7O17P3)
NADP+ (C00006, C21H29N7O17P3)
CoA (C00010, C21H36N7O16P3S)
CO2 (C00011, CO2)
H+ (C00080, H)
Malonyl-CoA (C00083, C24H38N7O19P3S)
Methylmalonyl-CoA (C02557, C25H40N7O19P3S)
8,8a-Deoxyoleandolide (C11989, C20H36O6)

[Substrate-product pairs]
NADPH / NADP+ (RC00001)
CoA / Malonyl-CoA (RC00004)
CoA / Methylmalonyl-CoA (RC00004)
Methylmalonyl-CoA / 8,8a-Deoxyoleandolide (RC02826)
Methylmalonyl-CoA / 8,8a-Deoxyoleandolide (RC02828)
Methylmalonyl-CoA / 8,8a-Deoxyoleandolide (RC02829)
Methylmalonyl-CoA / 8,8a-Deoxyoleandolide (RC02830)
Methylmalonyl-CoA / 8,8a-Deoxyoleandolide (RC02831)
Malonyl-CoA / 8,8a-Deoxyoleandolide (RC02918)

[Pathways]
Biosynthesis of 12-, 14- and 16-membered macrolides (map00522)
Metabolic pathways (map01100)
Biosynthesis of secondary metabolites (map01110)

[Modules]
Oleandomycin biosynthesis, malonyl-CoA + methylmalonyl-CoA => 8,8a-deoxyoleandolide => oleandomycin (M00775)

[Orthologs]
8,8a-deoxyoleandolide synthase 1 (oleAI, K16007)
8,8a-deoxyoleandolide synthase 2 (oleAII, K24565)
8,8a-deoxyoleandolide synthase 3 (oleAIII, K24566)

[Comment]
8,8a-deoxyoleandolide synthase,OleA1-3
